Compound: Trabectedin
KEGG compound C16875
Also called: Ecteinascidin 743

[Properties]
Formula: C39H43N3O11S
Exact mass: 761.2618
Mol weight: 761.8372

[Comment]
Same as: D06199

[Cross-references]
CAS: 114899-77-3
PubChem: 135626067
ChEBI: 84050
KNApSAcK: C00044733
